Caption: Flow diagram showing the major key factors involved in the pathogenesis of DR and the clinical symptoms evident at different stages of DR. DR is a multifactorial disease involving several pathological mechanisms, including increased oxidative stress, inflammation, the polyol pathway leading to sorbitol accumulation, production of advanced glycation end products (AGEs) and activation of the protein kinase C (PKC) pathway. These pathways can in turn activate the production of cytokines and many vasoactive factors, such as vascular endothelial growth factor (VEGF) and pigment epithelium-derived factor (PEDF), which are vital in mediating the structural and functional changes of DR. Clinically significant diabetic macular edema (DME) can occur in the late stages of DR with non-proliferative or proliferative retinopathy and is the most common cause of vision loss.
Paper: Update on animal models of diabetic retinopathy: from molecular approaches to mice and higher mammals. Remya Robinson, et al. Dis Model Mech. 2012 Jul;5(4):444-456. PMC3380708, F2
Pathway figure: Flow diagram showing the major key factors involved in the pathogenesis of DR and the clinical symptoms evident at different stages of DR
